Hydroxyurea
Cricetinae, Comparative Toxicogenomics Database, MeSH D006918

Effects on cell and tissue processes:
- Hydroxyurea results in increased apoptotic DNA fragmentation, in Cell Line (PMID 12138197)
- Hydroxyurea affects cell cycle, in Cell Line (PMID 12138197)
- Hydroxyurea results in increased DNA catabolic process, in Cell Line (PMID 12138197)
